Organism: Rhodopseudomonas palustris (strain BisB5)

Sub-pathway: S-adenosyl-L-methionine from L-methionine
Step 1 of 1: S-adenosylmethionine synthase, gene metK (RPD_1596), UniProt Q13AQ6, EC 2.5.1.6
  L-methionine + ATP + H2O = S-adenosyl-L-methionine + phosphate + diphosphate [RHEA:21080]
  Cofactors: Mg(2+), K(+)
  Location: Cytoplasm
  Function: Catalyzes the formation of S-adenosylmethionine (AdoMet) from methionine and ATP. The overall synthetic reaction is composed of two sequential steps, AdoMet formation and the subsequent tripolyphosphate hydrolysis which occurs prior to release of AdoMet from the enzyme.
  Evidence for the pathway: by sequence model

Pathway: S-adenosyl-L-methionine biosynthesis (amino-acid biosynthesis) in Rhodopseudomonas palustris (strain BisB5).
